Organism: Homo sapiens

Complexes listed under this subunit:
- HT_SC_Cluster173: [this subunit], MAX, NUP35, MLX [Compleat]

Subunit: NUP155